Pathway figure: Analysis of the Transcriptome of Erigeron breviscapus Uncovers Putative Scutellarin and Chlorogenic Acids Biosynthetic Genes and Genetic Markers
Paper: Analysis of the Transcriptome of Erigeron breviscapus Uncovers Putative Scutellarin and Chlorogenic Acids Biosynthetic Genes and Genetic Markers. Ni-Hao Jiang, et al. PLoS One. 2014;9(6):e100357. PMC4067309, F1

Caption: The major products previously found in E. breviscapus are surrounded by shaded boxes. Enzymes found in this study are boxed; new putative enzyme (flavone 6-hydroase, F6H) was surrounded by dashed line box. Enzymes involved in the pathways are: 4CL, 4-coumarate: CoA ligase; C3H, p-coumarate 3-hydroxylase; C4H, cinnamate 4-hydroxylase; CHI, chalcone isomerase; CHS, chalcone synthase, DFR, dihydroflavonol 4-reductase; F3′5′H flavonoid 3′5′ hydroxylase; F3′H, flavonoid 3′ hydroxylase; F3H, flavanone 3-hydroxylase = flavonol synthase (FLS); FSII, flavone synthase II; HCGQT, hydroxycinnamoyl D-glucose: quinate hydroxycinnamoyl transferase; HCT, hydroxycinnamoyl CoA shikimate/quinate hydroxycinnamoyl transferase; HQT, hydroxycinnamoyl CoA quinate hydroxycinnamoyl transferase; LDOX, leucoanthocyanidin dioxygenase = anthocyanidin synthase (ANS); OMT, O-methyltransferase; PAL, phenylalanine ammonia lyase; RT, rhamnosyl transferase; UFGT, UDPG-flavonoid glucosyl transferase; UGCT, UDP glucose: cinnamate glucosyl transferase; F7GAT, flavonoid 7-O-glucuronosyltransferase.
